Olfr292 (MGI:MGI:3030126)
Organism: Mus musculus
Type: Gene Ontology causal activity model

Annotated activities:
- Or14c39 acts causally upstream of or within sensory perception of smell [sequence alignment: PMID 14611657]
- Or14c39 acts causally upstream of or within G protein-coupled receptor signaling pathway [sequence alignment: PMID 14611657]
- Or14c39 has olfactory receptor activity [sequence alignment: PMID 14611657]
Other statements:
- Or14c39 (located in membrane) [sequence alignment: PMID 14611657]